Regulon: Zur regulon
Organism: Pseudomonas mendocina ymp
Source: RegPrecise 3
Regulator type: Transcription factor
Regulation mode: repressor
Size: 12 genes in 5 operons
Method: comparative genomics reconstruction; positions are relative to the first gene's start codon
Biological process: Zinc homeostasis
Effector: Zinc ion, (Zn2+)
Regulator family: FUR
Regulator locus tag: Pmen_4496
Regulog: Zur - Pseudomonadaceae

Regulated operons:
Operon folE2-hisI2-DUF37-pyrC2
  Site: CAATTGTTATAACATAACATTTA at -50 (score 5.9)
  folE2 (Pmen_4538): GTP cyclohydrolase I (EC 3.5.4.16) type 2
  hisI2 (Pmen_4539): Phosphoribosyl-AMP cyclohydrolase (EC 3.5.4.19)
  DUF37 (Pmen_4540): Protein of unknown function DUF37
  pyrC2 (Pmen_4541): Dihydroorotase (EC 3.5.2.3)
Operon dksA2-yciC-PF08856
  Site: TAAATGTTATGTTATAACAATTG at -44 (score 5.1)
  dksA2 (Pmen_4537): C4-type zinc finger protein, DksA/TraR family
  yciC (Pmen_4536): Putative metal chaperone, GTPase of COG0523 family
  PF08856 (Pmen_4535): hypothetical protein
Operon zbp
  Site: AAGTTGTTATAACGTAACGATTC at -48 (score 5.9)
  zbp (Pmen_3863): Predicted zinc-binding protein
Operon zur-znuC-znuB
  Site: AACGGGTAATATAATAACGTCTC at -44 (score 4)
  zur (Pmen_4496): Zinc uptake regulation protein ZUR
  znuC (Pmen_4497): Zinc ABC transporter, ATP-binding protein ZnuC
  znuB (Pmen_4498): Zinc ABC transporter, inner membrane permease protein ZnuB
Operon znuA
  Site: GAGACGTTATTATATTACCCGTT at -45 (score 4.7)
  znuA (Pmen_4495): Zinc ABC transporter, periplasmic-binding protein ZnuA
